RAS pathway regulation in melanoma
RAS pathway regulation in melanoma. Amira Al Mahi, et al. Dis Model Mech. 2022 Feb 1;15(2):dmm049229. PMC8905719, F2

The RAS pathway. (A) Growth factor binding to RTKs, such as stem cell factor receptor (KIT), epidermal growth factor receptor (EGFR) or platelet-derived growth factor receptor (PDGFR), leads to receptor autophosphorylation and recruitment of the adaptor protein growth factor receptor bound 2 (GRB2). In turn, GRB2 recruits the guanine exchange factor SOS1/2, activating RAS. A main effector of the RAS pathway is the RAF/MEK/ERK (MAPK) cascade that leads to the transcription of different target genes (e.g. FOS, MYC, MDM2, MITF) implicated in cell proliferation, survival and cell cycle progression. The PI3K/AKT/mTOR (PI3K) pathway is another important effector of active RAS, promoting cell growth and implicated in melanoma development. Gray lines represent regulatory feedback loops. These include direct phosphorylation of SOS1/2 and RAFs by ERK, leading to dissociation of GRB2–SOS1/2 and RAS–RAF complexes, respectively, as well as the transcriptional induction of negative regulators, such as members of the DUSP, SPROUTY and SPRED families, i.e. DUSP4, DUSP5, DUSP6, SPRY1, SPRY2, SPRY3, SPRY4, SPRED1 and SPRED2. P, phosphate; SPRY, sprouty RTK signaling antagonists 1,2, 3 and 4. (B) Regulation of RAS activity by guanine nucleotide exchange factors (GEFs), such as SOS1 or 2, and GTPase-activating proteins (GAPs), such as NF1. GEFs stimulate the formation of the GTP-bound active state, whereas GAPs catalyze GTP hydrolysis and favor reverting to the GDP-bound inactive state.

Possible Homo sapiens genes, matched automatically to the figure's text: NF1, SOS2, SOS1, PTPN11, GRB2, MTOR, MDM2, MITF, FOS, MYC
